Organism: Homo sapiens
Source: PhosphoSitePlus regulatory sites

Modified sites with a known effect (4):
- S51 phosphorylation: CKGFFRRsMKRKALF | domain zf-C4 | process: transcription, induced | note: Mutation of S51 inhibited transcriptional activation by the vitamin D hormone, suggesting that phosphorylation of S51 could play a role in vitamin D dependent transcriptional activation. | PMID 1656468
- K91 acetylation: CVDIGMMkEFILTDE | function: molecular association, regulation | process: transcription, altered | protein binding: BRD9 (induced) | PMID 29754817
- S182 phosphorylation: TPSFSGDsSSSCSDH | function: molecular association, regulation | process: transcription, inhibited | protein binding: RXRA (disrupted) | PMID 15474498
- S208 phosphorylation: SFSNLDLsEEDSDDP | function: molecular association, regulation | process: transcription, induced; transcription, altered | protein binding: MED1 (induced) | PMID 17368182; 8622969

Protein: VDR (vitamin D receptor)
Protein type: DNA-binding; Nuclear receptor; Transcription factor
UniProt: P11473
